Compound: Bis-noryangonin
KEGG compound C12085

## Properties
- Formula: C13H10O4
- Exact mass: 230.0579
- Mol weight: 230.22

## Cross-references
- CAS: 13709-27-8
- PubChem: 14235
- ChEBI: 29547
- NIKKAJI: J1.898.775I
